Organism: Mammalia
Source: CORUM
Purification: pull down
Reference: PMID 8657141

Subunits (2):
- SP1: Transcription factor Sp1
- E2f3: Transcription factor E2F3 

Complex: SP1-E2F3 complex
Functions: positive regulation of transcription, DNA-templated
